Roxithromycin (cpd09391) in ModelSEED biochemistry

formula C41H77N2O15, charge 1, mass 837.0; SMILES CC[C@H]1OC(=O)[C@H](C)[C@@H](O[C@H]2C[C@@](C)(OC)[C@@H](O)[C@H](C)O2)[C@H](C)[C@@H](O[C@@H]2O[C@H](C)C[C@H]([NH+](C)C)[C@H]2O)[C@](C)(O)C[C@@H](C)/C(=N\OCOCCOC)[C@H](C)[C@@H](O)[C@]1(C)O; InChIKey RXZBMPWDPOLZGW-XMRMVWPWSA-O

KEGG C13173; MetaCyc CPD-13810

Formed in:
- H2O [inside] + ATP [inside] + Roxithromycin [inside] => ADP [inside] + Phosphate [inside] + H+ [inside] + Roxithromycin [outside] (rxn18761, EC 3.6.3.44)